Activation of cell death pathways in IAV-infected epithelial cells
Dissecting host cell death programs in the pathogenesis of influenza. Jeffrey Downey, et al. Microbes Infect. 2018 October-November;20(9):560-569. PMC7110448, Fig. 1

Activation of cell death pathways in IAV-infected epithelial cells. Following IAV infection, the viral protein NS1 inhibits apoptosis by activating the PI3K/Akt pro-survival pathway, therefore leading to increased viral replication. Later, viral proteins, predominantly NP, activate caspase signaling to facilitate viral protein packaging and virion production, leading to viral egress and consequentially apoptosis. Unknown viral factors induce necrosis through unelucidated mechanisms, causing enhanced inflammation. Finally, IAV-infected epithelial cells undergo necroptosis, a programmed form of necrosis involving the proteins RIPK3 and MLKL. By eliminating the natural replicative niche of the virus, necroptosis helps limit viral replication. Solid arrows indicate both direct viral and host effects, while dashed arrows indicate indirect by-products.

Automatic matches of the figure's words to Homo sapiens gene names (unchecked): PTPN11, RIPK3, RIPK1, CASP1, CASP2, CASP8, CASP9, CASP14, CASP12, CASP3, CASP4, CASP5, CASP6, CASP7, CASP10
